Target: PYDC5
Organism: Homo sapiens
Identifier: W6CW81
Protein name: Pyrin domain-containing protein 5

Regulation collected from pathway and interaction resources:
Signalling regulators without a cited paper, each activates PYDC5: RHEB [KEGG]

Intercellular roles and location: intracellular